ZNF674 (Homo sapiens): relations recorded in Comparative Toxicogenomics Database
This database curates links between chemicals and genes. Its gene-to-gene pairs are inferred by rule, often only because both genes are linked to the same chemical, so the cited papers may not show a direct effect.

ZNF674 is affected by Aflatoxin B2 alpha [PMID 30157460]; CGP 52608 [PMID 28238834]; N(alpha)-methyl-L-tryptophan [PMID 31054353]; acrylamide [PMID 32763439]; aflatoxin B1 [PMID 30157460]; benzo[a]pyrene [PMID 27901495]; benzo[e]pyrene [PMID 30157460]; calcitriol [PMID 16002434]; chloropicrin [PMID 26352163]; cisplatin [PMID 27594783]; methapyrilene [PMID 30157460]; paracetamol [PMID 29067470]; perfluorooctanoic acid [PMID 36326898]; silicon dioxide [PMID 25895662]; sodium arsenite [PMID 34032870]; sunitinib [PMID 31533062]; trichostatin A [PMID 28542535]; urethane [PMID 28818685].
ZNF674 is in a complex with RORA.